ZYG11B (zyg-11 homolog B (C. elegans))
Signalling relations curated in SPIKE. Organism: Homo sapiens.

Interacts with: ELOC (Y2H) [PMID 17304241]; CUL2 (IP) [PMID 17304241]